UDP-D-galactose + GA2 <=> UDP + Asialo-GM1
KEGG reaction R05956

[Equation]
UDP-D-galactose + GA2 <=> UDP + Asialo-GM1

[Pathways]
- Glycosphingolipid biosynthesis - ganglio series (map00604)
- Metabolic pathways (map01100)

[Enzymes]
- ganglioside galactosyltransferase (EC 2.4.1.62)

[Orthologs]
- ganglioside galactosyltransferase (B3GALT4, K00715): human B3GALT4

[Comment]
- Same as: R05111
